rutecarpine
Mus musculus, Comparative Toxicogenomics Database, MeSH C028632

Rutecarpine results in increased localization of protein:
- Ahr (PMID 19853001)

Rutecarpine results in increased phosphorylation of protein:
- Camk1 (PMID 19853001)

Rutecarpine results in increased expression of mRNA:
- Cyp1a1 (PMID 19853001)

Interactions in context:
- 2-methyl-2H-pyrazole-3-carboxylic acid (2-methyl-4-o-tolylazophenyl)amide inhibits the reaction [rutecarpine results in increased localization of AHR protein] (PMID 19853001)
- AHR affects the reaction [rutecarpine results in increased activity of and results in increased expression of CYP1A1 protein] (PMID 19853001)
- AHR affects the reaction [rutecarpine results in increased expression of CYP1A1 mRNA] (PMID 19853001)
- rutecarpine promotes the reaction [AHR protein binds to CYP1A1 promoter] (PMID 19853001)
- W 7 inhibits the reaction [rutecarpine results in increased localization of AHR protein] (PMID 19853001)
- 1,2-bis(2-aminophenoxy)ethane N,N,N',N'-tetraacetic acid acetoxymethyl ester inhibits the reaction [rutecarpine results in increased activity of and results in increased expression of CYP1A1 protein] (PMID 19853001)
- 1,2-bis(2-aminophenoxy)ethane N,N,N',N'-tetraacetic acid acetoxymethyl ester inhibits the reaction [rutecarpine results in increased expression of CYP1A1 mRNA] (PMID 19853001)
- 2-methyl-2H-pyrazole-3-carboxylic acid (2-methyl-4-o-tolylazophenyl)amide inhibits the reaction [rutecarpine results in increased activity of and results in increased expression of CYP1A1 protein] (PMID 19853001)
- 2-methyl-2H-pyrazole-3-carboxylic acid (2-methyl-4-o-tolylazophenyl)amide inhibits the reaction [rutecarpine results in increased expression of CYP1A1 mRNA] (PMID 19853001)
- capsazepine inhibits the reaction [rutecarpine results in increased activity of and results in increased expression of CYP1A1 protein] (PMID 19853001)
- capsazepine inhibits the reaction [rutecarpine results in increased expression of CYP1A1 mRNA] (PMID 19853001)
- rutecarpine results in increased activity of and results in increased expression of CYP1A1 protein (PMID 19853001)
- W 7 inhibits the reaction [rutecarpine results in increased activity of and results in increased expression of CYP1A1 protein] (PMID 19853001)
- W 7 inhibits the reaction [rutecarpine results in increased expression of CYP1A1 mRNA] (PMID 19853001)
- rutecarpine inhibits the reaction [tert-Butylhydroperoxide results in increased activity of GPT protein] (PMID 28025122)
- rutecarpine inhibits the reaction [Lipopolysaccharides results in increased expression of NOS2 protein] (PMID 17109845)

Effects on cell and tissue processes:
- rutecarpine promotes the reaction [INS protein results in increased establishment of protein localization to plasma membrane], in 3T3-L1 Cells (PMID 30591588)
- rutecarpine promotes the reaction [[INS protein results in increased establishment of protein localization to plasma membrane] which affects the localization of SLC2A4 protein], in 3T3-L1 Cells (PMID 30591588)
- rutecarpine inhibits the reaction [tert-Butylhydroperoxide results in increased L-aspartate:2-oxoglutarate aminotransferase activity], in Serum (PMID 28025122)
- rutecarpine inhibits the reaction [tert-Butylhydroperoxide results in increased lipid catabolic process], in Liver (PMID 28025122)
- rutecarpine inhibits the reaction [Lipopolysaccharides results in increased positive regulation of nitric oxide biosynthetic process], in Microglia, Cell Line (PMID 17109845)
- rutecarpine results in increased positive regulation of retinoic acid receptor signaling pathway, in Embryo, Mammalian, Fibroblasts, Cell Line (PMID 26820057)
